Reaction: L-leucine (MNXM1106761) [side 1] + Na(+) (MNXM27) [side 1] + L-phenylalanine (MNXM741664) [side 2] = L-leucine (MNXM1106761) [side 2] + Na(+) (MNXM27) [side 2] + L-phenylalanine (MNXM741664) [side 1]
Mass and charge balanced. Transport between compartments.

The same reaction in each source database:
- BiGG: L-Leucine [cytosol] + Sodium [cytosol] + L-Phenylalanine [extracellular] = L-Phenylalanine [cytosol] + L-Leucine [extracellular] + Sodium [extracellular]
- VMH: Sodium [extracellular] + L-leucine [extracellular] + L-phenylalanine [cytosol] => Sodium [cytosol] + L-leucine [cytosol] + L-phenylalanine [extracellular]

Names: Y+LAT2 Utilized transport

Source identifiers: BiGG r1813, VMH r1813
MetaNetX MNXR105735
